TGFBR2 (transforming growth factor beta receptor 2)
Homo sapiens, PhosphoSitePlus kinase-substrate dataset

Notation: residue and position, then seven residues on each side, with modifiable residues in lower case

Substrates (4):
- USP2 (ubiquitin specific peptidase 2): S207 ENYGRKGsASQVPSQ (in vitro); S225 SRVPEIIsPTYRPIG (in vitro)
- ENG (endoglin): S634 VAVAAPAssESSStN (in vivo); S635 AVAAPAssESSStNH (in vivo)
- TGFBR1 (transforming growth factor beta receptor 1): T185 kDLIyDMttsGsGsG in TGF_beta_GS (in vivo); S187 LIyDMttsGsGsGLP in TGF_beta_GS (in vivo); S191 MttsGsGsGLPLLVQ in TGF_beta_GS (in vivo); S189 yDMttsGsGsGLPLL in TGF_beta_GS (in vivo); T200 LPLLVQRtIARtIVL in TGF_beta_GS (in vitro); T186 DLIyDMttsGsGsGL in TGF_beta_GS (in vivo); Y182 TtLkDLIyDMttsGs in TGF_beta_GS (in vivo, no information kinase)
- TGFBR2 (transforming growth factor beta receptor 2): S213 TRkLMEFsEHCAIIL (in vivo); Y259 KGRFAEVykAKLkQN in PK_Tyr_Ser-Thr (in vitro); S416 sVDDLANsGQVGTAR in PK_Tyr_Ser-Thr (in vivo); Y424 GQVGTARyMAPEVLE in PK_Tyr_Ser-Thr (in vitro); S409 LRLDPTLsVDDLANs in PK_Tyr_Ser-Thr (in vivo); Y336 AKGNLQEyLTRHVIS in PK_Tyr_Ser-Thr (in vitro)
